MNXR99571: Ferrioxamine E fe transport via ABC system periplasm

Reaction: Ferrioxamine-E-fe (MNXM146392) [side 1] + H(+) (MNXM1) [side 1] + ADP (MNXM40333) [side 1] + phosphate (MNXM9) [side 1] = Ferrioxamine-E-fe (MNXM146392) [side 2] + ATP (MNXM3) [side 1] + H2O (WATER) [side 1]
Mass and charge balanced. Transport between compartments.
Compounds:
- Ferrioxamine-E-fe (MNXM146392; biggM:feroxEfe)
- H(+) (MNXM1; mnx:PROTON), H, charge 1, SMILES [H+]
- ADP (MNXM40333; chebi:456216), C10H12N5O10P2, charge -3, SMILES NC1=NC=NC2=C1N=CN2[C@@H]1O[C@H](COP(=O)([O-])OP(=O)([O-])[O-])[C@@H](O)[C@H]1O
- phosphate (MNXM9; chebi:43474), HO4P, charge -2, SMILES [H]OP(=O)([O-])[O-]
- ATP (MNXM3; chebi:30616), C10H12N5O13P3, charge -4, SMILES NC1=NC=NC2=C1N=CN2[C@@H]1O[C@H](COP(=O)([O-])OP(=O)([O-])OP(=O)([O-])[O-])[C@@H](O)[C@H]1O
- H2O (WATER; mnx:WATER), H2O, charge 0, SMILES [H]O[H]

The same reaction in each source database:
- BiGG FEROXEFEabcpp (Ferrioxamine E fe transport via ABC system periplasm): ADP C10H12N5O10P2 [cytosol] + H+ [cytosol] + Phosphate [cytosol] + Ferrioxamine-E-fe [cytosol] = ATP C10H12N5O13P3 [cytosol] + H2O H2O [cytosol] + Ferrioxamine-E-fe [periplasm]
